sulotroban
organism not stated, Comparative Toxicogenomics Database, MeSH C040624

Interactions in context:
- sulotroban binds to and results in decreased activity of TBXA2R protein (PMID 2790215)
